7-hydroxy-chlorophyllide a (cpd29941) in ModelSEED biochemistry

Formed in:
- NADPH + O2 + H+ + Chlorophyllide <=> H2O + NADP + 7-hydroxy-chlorophyllide a (rxn33399)
Consumed in:
- NADPH + O2 + H+ + 7-hydroxy-chlorophyllide a <=> 2 H2O + NADP + Chlorophyllide b (rxn31986)